# DYNC1I1
Organism: Homo sapiens

Complexes listed under this subunit:
1. BICD2-dynein-dynactin complex: DYNC1I1, DCTN1, BICD2 [CORUM; PMID 28883039]